Pathway: L-valine biosynthesis
Organism: Histophilus somni (strain 2336) (Haemophilus somnus)

Class: Amino-acid biosynthesis

Sub-pathway: L-valine from pyruvate
Step 2 of 4: Ketol-acid reductoisomerase (NADP(+)), gene ilvC (HSM_1833), UniProt B0UWE8, EC 1.1.1.86
  (2R)-2,3-dihydroxy-3-methylbutanoate + NADP(+) = (2S)-2-acetolactate + NADPH + H(+) [RHEA:22068]
  (2R,3R)-2,3-dihydroxy-3-methylpentanoate + NADP(+) = (S)-2-ethyl-2-hydroxy-3-oxobutanoate + NADPH + H(+) [RHEA:13493]
  Cofactors: Mg(2+)
  Evidence for the pathway: by sequence model
Step 3 of 4: Dihydroxy-acid dehydratase, gene ilvD (HSM_0213), UniProt B0UW18, EC 4.2.1.9
  (2R)-2,3-dihydroxy-3-methylbutanoate => 3-methyl-2-oxobutanoate + H2O [RHEA:24809]
  (2R,3R)-2,3-dihydroxy-3-methylpentanoate => (S)-3-methyl-2-oxopentanoate + H2O [RHEA:27694]
  Cofactors: [2Fe-2S] cluster, Mg(2+)
  Function: Functions in the biosynthesis of branched-chain amino acids. Catalyzes the dehydration of (2R,3R)-2,3-dihydroxy-3-methylpentanoate (2,3-dihydroxy-3-methylvalerate) into 2-oxo-3-methylpentanoate (2-oxo-3-methylvalerate) and of (2R)-2,3-dihydroxy-3-methylbutanoate (2,3-dihydroxyisovalerate) into 2-oxo-3-methylbutanoate (2-oxoisovalerate), the penultimate precursor to L-isoleucine and L-valine, respectively.
  Evidence for the pathway: by sequence model
